Cofilin pathway in breast cancer invasion and metastasis
The cofilin pathway in breast cancer invasion and metastasis. Weigang Wang, et al. Nat Rev Cancer. ;7(6):429-440. PMC4270061, Figure 1

The cofilin pathway is activated in tumour cells by stimuli in the microenvironment, such as epidermal growht factor (EGF), detected by the EGF receptor (EGFR) and an unidentified subunit of the ErbB family, which could be either ERBB2 or ERBB3. In animal models ERBB2 has been shown to have a large potentiating effect on EGF-stimulated protrusion and cell migration in mammary tumours. EGFR heterodimers, with either ERBB2 or ERBB3, can activate phosphatidylinositol 3-kinase (PI3K) and then a group of small G-proteins (Rho, CDC42 (cell division cycle 42) and Rac) and their cofilin-regulating kinases (ROCK1 and Pak). These kinases stimulate LIM kinase (LIMK) to phosphorylate cofilin (P-cofilin), thereby inactivating it. And phosphatases such as slingshot (SSH), chronophin, type 1, 2A and 2B phosphatases, can dephosphorylate cofilin upon activation making it potentially active (if not bound to phosphatidylinositol-4,5-bisphosphate (PIP2) and if the pH is above 7.0). Although SSH can be activated by F-actin binding and phosphorylation by PAK4 in vitro, the mechanism for chronophin activation, is currently unknown. In addition, EGFR–ERBB2 can activate phospholipase Cγ (PLCγ) which is proposed to activate cofilin by the hydrolysis of PIP2 (REF. ), thereby releasing cofilin from the cell membrane. Cofilin activated by either path severs mother filaments (older pre-existing filaments) to produce free barbed ends leading to the elongation of newly polymerized actin filaments that are preferred for dendritic nucleation by the ARP2/3 complex () and G-actin resulting from the depolymerization of pointed ends produced by the same severing reaction. In invasive tumour cells, subunits of the ARP2/3 complex are coordinately overexpressed along with genes of the cofilin pathway,, thereby potentially increasing the synergistic interaction between the cofilin and ARP2/3 complex to cause dendritic nucleation, which pushes on the cell membrane to cause cell protrusion,. The ARP2/3 complex is activated by members of the WASP (Wiskott-Aldrich syndrome protein) family, including WAVE2 and NWASP. NWASP is known to be activated in invadopodia, under the regulation of CDC42 and Rho and/or Src-mediated phosphorylation. The cofilin pathway is coordinately regulated in invasive tumour cells during cell migration in vivo (genes that are upregulated in rat mammary tumours are highlighted in bold), suggesting that the cofilin pathway (which is shown in red boxes and circles) has a direct role in determining the invasive and metastatic phenotype.

Possible Homo sapiens genes, matched automatically to the figure's text: EGFR, SRC, RHO, CDC42
